Possible Homo sapiens genes, matched automatically to the figure's text: LPA, ANGPT1, CXCL9, RUNX2, CD86, IL16, ARG1, MST1, SAV1, LATS1

Caption: Potential role of LPA on Hippo-YAP mediated osteogenesis, angiogenesis and osteoimmunology. LPA may act as an upstream extracellular signal of Hippo pathway via GPCRs (LPA1-6). Provided that Hippo pathway is activated, MST1/2 and SAV1 are phosphorylated and activate the complex of LATS1/2 and MOB1A/B. As a result, the phosphorylated YAP/TAZ is sequestrated in the cytoplasm by interacting with 14-3-3 proteins or degraded. Conversely, in the context of Hippo off, YAP/TAZ is dephosphorylated and translocate into nucleus, regulating a variety of cell properties by influencing gene expression with its main transcriptional factor TEAD, including genes that dominate osteogenesis, angiogenesis and osteoimmunology. Therefore, we propose that LPA-Hippo axis may perform regulatory effects on osseointegration procedure by influencing osteogenesis, angiogenesis and osteoimmunology.
Paper: Role of Hippo-YAP Signaling in Osseointegration by Regulating Osteogenesis, Angiogenesis, and Osteoimmunology. Anqi Zhou, et al. Front Cell Dev Biol. 2020;8:780. PMC7466665, FIGURE 3
Pathway figure: Role of LPA on Hippo-YAP mediated osteogenesis, angiogenesis and osteoimmunology
